EC 3.2.1.4: cellulase (BRENDA) (part 22 of 49)
Reaction: endohydrolysis of (1->4)-beta-D-glucosidic linkages in cellulose, lichenin and cereal beta-D-glucans

Specific activity (continued):
- 52 µmol/min/mg (37°C, pH 5.0, release of D-glucose from carboxymethylcellulose, activity in crude-cell-free fungal extract collected from fungal cultures on Miscanthus cell walls after 1 week); Penicillium sp. [Shrestha 2015]
- 52.2 µmol/min/mg (substrate 4''',6'''-O-benzylidene 2-chloro-4-nitrophenyl-beta-cellotrioside, pH 6.0, 40°C); Bacillus amyloliquefaciens [McCleary 2014]
- 52.5 µmol/min/mg (purified enzyme MtGH45, substrate beta-glucan, pH 6.5, 50°C); Thermothelomyces thermophilus [Berto 2019]
- 53 µmol/min/mg (mutant N19A, substrate barley beta-glucan, pH 5.0, 40°C); Talaromyces verruculosus [Dotsenko 2016]
- 53 µmol/min/mg (purified recombinant wild-type enzyme, substrate beta-glucan, pH and temperature not specified in the publication); Talaromyces verruculosus [Bashirova 2019]
- 53 µmol/min/mg (substrate carboxymethyl cellulose, pH 6.0, 40°C); Thermotoga maritima [McCleary 2014]
- 54.2 µmol/min/mg (purified enzyme GtGH45, substrate lichenan, pH 6.5, 50°C); Gloeophyllum trabeum [Berto 2019]
- 57 µmol/min/mg (37°C, pH 5.0, release of D-glucose from carboxymethylcellulose, activity in crude-cell-free fungal extract collected from fungal cultures on Miscanthus cell walls after 4 weeks, Arthrinium sp. aff. phaeospermum, GenBank Accession: HQ630967); Arthrinium sp. [Shrestha 2015]
- 57 µmol/min/mg (37°C, pH 5.0, release of D-glucose from carboxymethylcellulose, activity in crude-cell-free fungal extract collected from fungal cultures on Miscanthus cell walls after 8 weeks); Penicillium sp. [Shrestha 2015]
- 57 µmol/min/mg (purified recombinant wild-type enzyme, substrate carboxymethyl cellulose, pH and temperature not specified in the publication); Talaromyces verruculosus [Bashirova 2019]
- 57 µmol/min/mg (wild-type, substrate carboxymethylcellulose, pH 5.0, 40°C); Talaromyces verruculosus [Dotsenko 2016]
- 57.92 µmol/min/mg (purified native enzyme, pH 5.0, 50°C); Amphobotrys ricini [Silva 2018]
- 58 µmol/min/mg (37°C, pH 5.0, release of D-glucose from carboxymethylcellulose, activity in crude-cell-free fungal extract collected from fungal cultures on Miscanthus cell walls after 1 week, Arthrinium sp. aff. phaeospermum, GenBank Accession: HQ630967); Arthrinium sp. [Shrestha 2015]
- 58 µmol/min/mg (37°C, pH 5.0, release of D-glucose from carboxymethylcellulose, activity in crude-cell-free fungal extract collected from fungal cultures on Miscanthus cell walls after 2 weeks, Exophiala sp. aff. salmonis, GenBank Accession: HQ630990); Exophiala sp. [Shrestha 2015]
- 58.8 µmol/min/mg; Melanocarpus albomyces [Miettinen-Oinonen 2004a]
- 58.9 µmol/min/mg; Bacillus sp. (in: Bacteria) [Fukumori 1985]
- 59.1 µmol/min/mg (carboxymethyl cellulase supernatant, xylose as a substrate); Caecomyces sp. CR4 [Matsui 2008]
- 6.4 µmol/min/mg (pH 7.0, 40°C, presence of 2 M NaCl); Photobacterium panuliri [Deep 2016]
- 6.52 µmol/min/mg (pH 4.5, 30°C); Paenibacillus sp. Y2 [Lee 2017]
- 60 µmol/min/mg (wild-type, substrate barley beta-glucan, pH 5.0, 40°C); Talaromyces verruculosus [Dotsenko 2016]
- 60-70 µmol/min/mg; Bacillus amyloliquefaciens [Lee 2008]
- 61 µmol/min/mg (purified recombinant mutant S127C/A165C, substrate beta-glucan, pH and temperature not specified in the publication); Talaromyces verruculosus [Bashirova 2019]
- 622 µmol/min/mg (substrate glucomannan, pH 5.0, 50°C); Phanerodontia chrysosporium [Huy 2016a, Huy 2016b]
- 624 µmol/min/mg (substrate carboxymethyl cellulose, pH 4.5, 90°C); Rasamsonia emersonii [Wang 2014]
- 64 µmol/min/mg (mutant N42A, substrate carboxymethylcellulose, pH 5.0, 40°C); Talaromyces verruculosus [Dotsenko 2016]
- 64 µmol/min/mg (purified recombinant His-tagged enzyme, substrate glucomannan, pH 5.0, 50°C); Fomitopsis palustris [Cha 2018]
- 64 µmol/min/mg (purified recombinant mutant Y171C/L201C, substrate beta-glucan, pH and temperature not specified in the publication); Talaromyces verruculosus [Bashirova 2019]
- 64.17 µmol/min/mg (purified native enzyme); Aspergillus oryzae [Begum 2009]
- 64.8 µmol/min/mg (catalytic domain expressed in Escherichia coli); Streptomyces rochei [Irdani 1996]
- 65 µmol/min/mg (37°C, pH 5.0, release of D-glucose from carboxymethylcellulose, activity in crude-cell-free fungal extract collected from fungal cultures on Miscanthus cell walls after 2 weeks, Phoma sp. aff. glomerata, GenBank Accession: HQ630999); Phoma sp. [Shrestha 2015]
- 65 µmol/min/mg (37°C, pH 5.0, release of D-glucose from carboxymethylcellulose, activity in crude-cell-free fungal extract collected from fungal cultures on Miscanthus cell walls after 4 weeks); Cordyceps sp. [Shrestha 2015]
- 65.1 µmol/min/mg (endoglucanase I); Acetivibrio thermocellus [Ng 1988]
- 65.53 µmol/min/mg (purified recombinant enzyme, pH 5.0, 60°C, substrate carboxymethyl cellulose); uncultured bacterium [Zhao 2018]
- 66 µmol/min/mg (purified recombinant mutant Y171C/L201C, substrate carboxymethyl cellulose, pH and temperature not specified in the publication); Talaromyces verruculosus [Bashirova 2019]
- 66.1 µmol/min/mg (endo-beta-1,4-glucanase E1); Bacillus subtilis [Aa 1994]
- 66.4 µmol/min/mg (endo-beta-1,4-glucanase E2 and E3); Bacillus subtilis [Aa 1994]
- 67 µmol/min/mg (37°C, pH 5.0, release of D-glucose from carboxymethylcellulose, activity in crude-cell-free fungal extract collected from fungal cultures on Miscanthus cell walls after 2 weeks); Alternaria sp. [Shrestha 2015]
- 68 µmol/min/mg (mutant N42A, substrate barley beta-glucan, pH 5.0, 40°C); Talaromyces verruculosus [Dotsenko 2016]
- 68 µmol/min/mg (purified recombinant mutant S127C/A165C, substrate carboxymethyl cellulose, pH and temperature not specified in the publication); Talaromyces verruculosus [Bashirova 2019]
- 68 µmol/min/mg (substrate carboxymethyl cellulose, pH 4.5, 40°C); Trichoderma longibrachiatum [McCleary 2014]
- 692 µmol/min/mg (substrate carboxymethyl cellulose, pH 5.5, 92°C); uncultured bacterium [Leis 2015]
- 694 µmol/min/mg (substrate carboxymethyl cellulose, pH 5.0, 50°C); Phanerodontia chrysosporium [Huy 2016a, Huy 2016b]
- 7.43 µmol/min/mg (after gel filtration chromatography); Cherax destructor [Allardyce 2008]
- 71 µmol/min/mg; Bacillus sp. (in: Bacteria) [Kim 2005]
- 71.2 µmol/min/mg (pH 9.0, 50°C); Haloarcula sp. [Li 2013a]
- 72.3 µmol/min/mg; Robillarda sp. [Uziie 1987]
- 74 µmol/min/mg (37°C, pH 5.0, release of D-glucose from carboxymethyl cellulose, activity in crude-cell-free fungal extract collected from fungal cultures on Miscanthus cell walls after 1 week); Aureobasidium sp. [Shrestha 2015]
- 75 µmol/min/mg (mutant N194A, substrate carboxymethylcellulose, pH 5.0, 40°C); Talaromyces verruculosus [Dotsenko 2016]
- 75 µmol/min/mg (substrate beta-glucan, pH 5.0, 50°C); Talaromyces verruculosus [Merzlov 2015]
- 76 µmol/min/mg (substrate carboxymethyl cellulose, pH 5.0, 50°C); Talaromyces verruculosus [Merzlov 2015]
- 77 µmol/min/mg (37°C, pH 5.0, release of D-glucose from carboxymethylcellulose, activity in crude-cell-free fungal extract collected from fungal cultures on Miscanthus cell walls after 8 weeks, Arthrinium sp. aff. phaeospermum, GenBank Accession: HQ630967); Arthrinium sp. [Shrestha 2015]
- 78 µmol/min/mg (37°C, pH 5.0, release of D-glucose from carboxymethylcellulose, activity in crude-cell-free fungal extract collected from fungal cultures on Miscanthus cell walls after 2 weeks, Phoma sp. aff. herbarum, GenBank Accession: HQ630963); Phoma sp. [Shrestha 2015]
- 787 µmol/min/mg (pH 5.0, 35°C); Ganoderma lucidum [Manavalan 2015]
- 79 µmol/min/mg (37°C, pH 5.0, release of D-glucose from carboxymethylcellulose, activity in crude-cell-free fungal extract collected from fungal cultures on Miscanthus cell walls after 1 week); Epicoccum sp. [Shrestha 2015]
- 79 µmol/min/mg (purified recombinant His-tagged enzyme, substrate carboxymethyl cellulose, pH 5.0, 50°C); Fomitopsis palustris [Cha 2018]
- 8.13 µmol/min/mg (purified recombinant enzyme, pH 5.0, 60°C, substrate laminarin); uncultured bacterium [Zhao 2018]
- 8.5 µmol/min/mg (purified enzyme GtGH45, substrate cotton, pH 6.5, 50°C); Gloeophyllum trabeum [Berto 2019]
- 8.7 µmol/min/mg (pH 7.0, 40°C); Citrobacter farmeri [Bai 2016]
- 8.8 µmol/min/mg (pH 5.5, 37°C); Bellamya chinensis laeta [Ueda 2016]
- 8.8 µmol/min/mg (purified enzyme GtGH45, substrate Avicel, pH 6.5, 50°C); Gloeophyllum trabeum [Berto 2019]
- 80 µmol/min/mg (37°C, pH 5.0, release of D-glucose from carboxymethylcellulose, activity in crude-cell-free fungal extract collected from fungal cultures on Miscanthus cell walls after 8 weeks); Microdochium sp. [Shrestha 2015]
- 80 µmol/min/mg (37°C, pH 5.0, release of D-glucose from carboxymethylcellulose, activity in crude-cell-free fungal extract collected from fungal cultures on Miscanthus cell walls after 8 weeks, Exophiala sp. aff. salmonis, GenBank Accession: HQ630990); Exophiala sp. [Shrestha 2015]
- 81 µmol/min/mg (mutant N194A, substrate barley beta-glucan, pH 5.0, 40°C); Talaromyces verruculosus [Dotsenko 2016]
- 82 µmol/min/mg (substrate carboxymethyl cellulose, pH 6.0, 40°C); Bacillus amyloliquefaciens [McCleary 2014]
- 83 µmol/min/mg (37°C, pH 5.0, release of D-glucose from carboxymethylcellulose, activity in crude-cell-free fungal extract collected from fungal cultures on Miscanthus cell walls after 8 weeks); Nigrospora sp. [Shrestha 2015]
- 83.4 µmol/min/mg; Reticulitermes speratus [Watanabe 1997]
- 84 µmol/min/mg (37°C, pH 5.0, release of D-glucose from carboxymethylcellulose, activity in crude-cell-free fungal extract collected from fungal cultures on Miscanthus cell walls after 2 weeks, Arthrinium sp. aff. phaeospermum, GenBank Accession: HQ630967); Arthrinium sp. [Shrestha 2015]
- 846.8 µmol/min/mg (purified type II CMCase, pH 4.8, 40°C); Streptomyces ruber [El-Sersy 2010]
- 87 µmol/min/mg (purified recombinant His-tagged enzyme, substrate phosphoric acid swollen cellulose, pH 5.0, 50°C); Fomitopsis palustris [Cha 2018]
- 88 µmol/min/mg (pH 5.0, 60°C); Thermoascus aurantiacus [Jain 2015a]
- 9 µmol/min/mg (37°C, pH 5.0, release of D-glucose from carboxymethylcellulose, activity in crude-cell-free fungal extract collected from fungal cultures on Miscanthus cell walls after 8 weeks); Chloridium sp. [Shrestha 2015]
- 9.06 µmol/min/mg (isoform endoglucanase 1, pH 5.0, 50°C); [Humicola] grisea var. thermoidea [Takashima 1996]
- 9.2 µmol/min/mg; Thermothelomyces heterothallicus [Sen 1982]
- 92.29 µmol/min/mg (purified recombinant enzyme, pH 5.0, 60°C, substrate barley beta-glucan); uncultured bacterium [Zhao 2018]
- 92.5 µmol/min/mg (gel filtration chromatography, last purification step); Aspergillus oryzae [Javed 2008]
- 928 µmol/min/mg (pH 6.0, 50°C); Batocera horsfieldi [Xia 2013]
- 94 µmol/min/mg (substrate lichenan, pH 5.0, 50°C); Talaromyces verruculosus [Merzlov 2015]
- 96 µmol/min/mg (37°C, pH 5.0, release of D-glucose from carboxymethylcellulose, activity in crude-cell-free fungal extract collected from fungal cultures on Miscanthus cell walls after 8 weeks); Dothideomycetes sp. [Shrestha 2015]
- 97.95 µmol/min/mg (purified native enzyme, pH 5.0, 70°C); Aspergillus tubingensis [Prajapati 2018]
- 980 µmol/min/mg (pH 7.0, 50°C); Melanocarpus albomyces [Miettinen-Oinonen 2004b]

Function:
- EBI-244 is a multidomain cellulase from a hyperthermophilic archaeon; Desulfurococcaceae archaeon EBI-244 [Graham 2011]
- at 45°C, lignin derived from acid hydrolyzed liquid hot water pretreated bagasse completely adsorbes cellulolytic enzymes from Trichoderma reesei within 90 min, while lignin derived from enzyme hydrolyzed liquid hot water pretreated bagasse adsorbes only 60% of Trichoderma reesei endoglucanase, exoglucanase and beta-glucosidase activities, overview. At 30°C, adsorption of all of the enzymes is minimal and enzyme hydrolysis at 30°C approaches that at 45°C after 168 h. Simultaneous saccharification and fermentation (SSF) and consolidated bioprocessing (CBP), both carried out at 30-32°C, offer viable options for mitigating lignin-derived inhibition effects; Trichoderma reesei [Zanchetta 2018]
- catalytic residues are E142 and E249 in the enzyme active site. The enzyme contains three potential disulfide bonds; Talaromyces verruculosus [Bashirova 2019]
- compared with other non-halotolerant counterparts, enzyme NMgh45 is enriched with acidic amino acids on the protein surface, and the conformation of NMgh45 is stable at high salinity condition, three-dimensional structure, molecular modeling and dynamic simulations using the structures with PDB IDs 1L8F, 2ENG, and 5GLX_A as the templates, overview; uncultured bacterium [Zhao 2018]
- effects of different solvents, ions, and viscosities on enzyme activity at different temperatures, overview; Aspergillus niger [Bose 2011]
- enzyme structure analysis using small-angle X-ray scattering and homology modelling with the crystallographic model of the endoglucanase TfCel9A (PDB ID 1JS4), structure comparisons; Bacillus licheniformis [de Araujo 2019]
- halotolerant endoglucanase; Amphobotrys ricini [Silva 2018]
- homology modeling of the three-dimensional structures of the catalytic and binding modules of recombinant enzyme rCelStrep, overview; Streptomyces sp. G12 [Cecchini 2018]
- identification of the cellulase using nanoLC/MS/MS; Thermobia domestica, Ctenolepisma longicaudatum [Pothula 2019]
- mechanochemical model simulations and molecular dynamics of Cel9A, overview. Analysis of the electrostatic surface of the enzyme, overview; Thermobifida fusca [Batista 2011]
- modelling of the metal-ion sites in the protein three-dimensional structure, overview; Acetivibrio thermocellus [Urresti 2018]
- molecular docking of enzyme GtGH45 with cellooligosaccharides cellopentaose, cellotetraose, cellotriose, and cellobiose; Gloeophyllum trabeum [Berto 2019]
- protein structure homology molecular modeling and three-dimensional structure comparison, overview; Sclerotinia sclerotiorum [Chahed 2014]
- relationship between structure and thermostability in fungal GH5 endoglucanases; Aspergillus niger [Zheng 2018]
- relationship between structure and thermostability in fungal GH5 endoglucanases, hydrogen bond propensities at 25°C across all simulations for residues within the alpha1-4 or beta1-4 modules, excluding hydrogen bonds involved in helical interactions, of wild-type parent and mutant enzymes, overview, barrel stabilization by hydrogen bond networks; Rasamsonia emersonii, Stegonsporium opalus [Zheng 2018]
- residues N95D and D117N are both essential for the catalytic reaction. Enzyme structure homology modelling using the crystal structure of endoglucanase V-like protein PcCel45A (PDB code 3X2N) as a template. Asn92 as catalytic residue is conserved in FpCel45; Fomitopsis palustris [Cha 2018]
- the enzyme belongs to the glycosyl hydrolase family 7, GH7. Residue Glu197 acts as the active-site nucleophile and Glu202 is the acid-base catalyst, and this is consistent with a catalytic mechanism leading to a net retention of configuration at the anomeric carbon in the deep substrate binding cleft; Thermochaetoides thermophila [Hua 2018]
- the enzyme consists of a glycoside hydrolase family 6 catalytic domain (GH6) and a family 2 carbohydrate binding module (CBM2) that are connected by a linker rich in prolines and threonines. Comparative studies with a truncated variant of the enzyme show that the CBM increases substrate binding, while not affecting thermal stability. Importantly, at higher substrate concentrations the full-length enzyme is outperformed by the catalytic domain alone, underpinning previous suggestions that CBMs may be less useful in high-consistency bioprocessing; uncultured bacterium [Jensen 2018]
- the enzyme has no recognizable carbohydrate binding module, but a glycoside hydrolase family 6 domain; Cellulomonas fimi [Saxena 2018]
- the molecular docking simulations of MtGH45 reveal the requirements of the sites -2, -1, +1, +2 and +3 to be occupied for hydrolysis. Molecular docking of C4, C3 and C2 is unproductive; Thermothelomyces thermophilus [Berto 2019]
- the putative catalytic residues are Asp147, Asp150 and Glu517; uncultured bacterium [Schroeder 2018]
- the unique GH5 cellulase member in the extreme halotolerant fungus Aspergillus glaucus CCHA is an endoglucanase with multiple tolerance to salt, alkali and heat. Homology modeling of AgCMCase; Aspergillus glaucus [Li 2018a]
- evolution (isozyme Endo1 belongs to the glycosyl hydrolase family 45, GH45); Sclerotinia sclerotiorum [Chahed 2014]
- evolution (species of Zygentoma that displayed the highest relative cellulase activity levels when compared to all other tested insect groups under the experimental conditions, including model species for cellulolytic systems such as termite and cockroach species in Rhinotermitidae (formerly Isoptera) and Cryptocercidae (formerly Blattodea). Among Zygentoma, Thermobia domestica was found to have higher endoglucanase, xylanase and pectinase activities compared to Ctenolepisma longicaudata. Among the identified enzymes are putative endoglucanases matching to insect or arthropod enzymes and glucan endo-1,6-beta-glucosidases matching bacterial enzymes. These findings support combined activities of endogenous and symbiont-derived plant cell wall degrading enzymes in lignocellulose digestion in Zygentoma, a primitive insect group); Thermobia domestica, Ctenolepisma longicaudatum [Pothula 2019]
- evolution (the enzyme belongs to the glycoside hydrolase family 5, GH5); Geobacillus thermodenitrificans [Daas 2018]
- evolution (the enzyme belongs to the glycoside hydrolase family 5, GH5. The GH5 family shares a canonical (betaalpha)8-barrel structure, where each (betaalpha) module is essential for the enzyme's stability and activity. Despite their shared topology, the thermostability of GH5 endoglucanase enzymes can vary significantly, and highly thermostable variants are often sought for industrial applications); Rasamsonia emersonii, Aspergillus niger, Stegonsporium opalus [Zheng 2018]
- evolution (the enzyme belongs to the glycoside hydrolase family 5, GH5. The GH5 signature pattern PS00659 (174 IGADIKNEPH 185) is identified within the sequence of Vul_Cel5A); uncultured archaeon [Suleiman 2019]
- evolution (the enzyme belongs to the glycoside hydrolase family 5,GH5); Acetivibrio thermocellus [Nath 2019]
- evolution (the enzyme belongs to the glycoside hydrolase family 6, GH6); uncultured bacterium [Jensen 2018]
- evolution (the enzyme belongs to the glycosyl hydrolase family 12, GH12); Streptomyces sp. G12 [Cecchini 2018]
- evolution (the enzyme belongs to the glycosyl hydrolase family 45, GH45); uncultured bacterium [Zhao 2018]
- evolution (the enzyme belongs to the glycosyl hydrolase family 45, GH45, subfamily GH45A); Thermothelomyces thermophilus [Berto 2019]
- evolution (the enzyme belongs to the glycosyl hydrolase family 45, GH45, subfamily GH45C); Gloeophyllum trabeum [Berto 2019]
- evolution (the enzyme belongs to the glycosyl hydrolase family 5, GH5); Aspergillus glaucus, Fervidobacterium nodosum [Li 2018a, Mohammad 2019]
- evolution (the enzyme belongs to the subfamily C of glycoside hydrolase family 45, GH45); Fomitopsis palustris [Cha 2018]
- evolution (the enzyme belongs to the theme C glycoside hydrolase family 9, GH9. Theme C glucanases exhibit an N-terminal Ig domain); uncultured bacterium [Schroeder 2018]
- metabolism (Trichoderma reesei produces a complete set of cellulase enzymes, comprising two cellobiohydrolases, i.e. 1,4-beta-D-glucan cellobiohydrolase, endoglucanases, i.e. 1,4- beta-D-glucan-4-glucanohydrolase, and beta-glucosidase, i.e. 1,4-beta-D-glucosidase, which act synergistically to degrade crystalline cellulose to glucose); Trichoderma reesei [Rahman 2009a]
- metabolism (cellulolytic enzymes, including endo-beta-1,4-glucanases, EC 3.2.1.4, exo-beta-1,4-glucanases, EC 3.2.1.91, and beta-glucosidases, EC 3.2.1.21, collectively known as cellulases, act in a synergistic manner to facilitate complete cleavage of the cellulose beta-1,4-glycosidic bonds to form glucose); Bacillus subtilis [Yang 2010]
- metabolism (key enzyme involved in the degradation of beta-glucan cellulose biomass acting through hydrolysis of the unbranched beta-1,4-linked glucose homopolymer); Pyrococcus horikoshii [Kim 2010b]
- metabolism (strain grows in a medium containing cellulose and synthesizes cellulases under temperature conditions up to 50°C); Aspergillus versicolor, Sporotrichum pulverulentum, Aspergillus wentii [Kvesitadze 1986]
- metabolism (the complete solubilization of crystalline cellulose requires the concerted and synergistic action of three classes of glycoside hydrolases, cellulase, endoglucanase, EC 3.2.1.4, cellobiohydrolase, EC 3.2.1.74, and beta-glucosidase, EC 3.2.1.21); Cellulomonas fimi [Cockburn 2010]
- metabolism (the mechanism for enzymatic hydrolysis of cellulose involves synergistic actions by endoglucanase, EC 3.2.1.4, exoglucanase or cellobiohydrolase, EC 3.2.1.91, and beta-glucosidase, EC 3.2.1.21); Thermobifida fusca [Deng 2010]
- metabolism (the single GH9 cellulase is essential for cellulose degradation by the organism despite the presence of several other cellulases); Lachnoclostridium phytofermentans [Wilson 2009]
- metabolism (three kinds of cellulases are required to carry out cellulose hydrolysis: endoglucanases, EC 3.2.1.4, exoglucanases or cellobiohydrolases, EC 3.2.1.91, and beta-glucosidases, EC 3.2.1.21); Brevibacillus sp. [Liang 2009]
- physiological function (Gracilibacillus sp. secretes six different endoglucanases); Gracilibacillus sp. [Yu 2015]

References:
[Ng 1988] Ng, T.K.; Zeikus, J.G. Endoglucanase from Clostridium thermocellum (1988), Methods Enzymol., 160, 351-355.
[Aa 1994] Aa, K.; Flengsrud, R.; Lindahl, V.; Tronsmo, A. Characterization of production and enzyme properties of an endo-beta-1,4-glucanase from Bacillus subtilis CK-2 isolated from compost soil (1994), Antonie van Leeuwenhoek, 66, 319-326.
[Irdani 1996] Irdani, T.; Perito, B.; Mastromei, G. Characterization of a Streptomyces rochei endoglucanase (1996), Ann. N. Y. Acad. Sci., 782, 173-181.
[Uziie 1987] Uziie, M.; Sasaki, T. Purification and properties of cellulase enzymes from Robillarda sp. Y-20 (1987), Enzyme Microb. Technol., 9, 459-465.
[Fukumori 1985] Fukumori, F.; Kudo, T.; Horikoshi, K. Purification and properties of a cellulase from alkalophilic Bacillus sp. No. 1139 (1985), J. Gen. Microbiol., 131, 3339-3345.
[Sen 1982] Sen, S.; Abraham, T.K.; Chakrabarty, S.L. Characteristics of the cellulase produced by Myceliophthora thermophila D-14 (1982), Can. J. Microbiol., 28, 271-277.
[Watanabe 1997] Watanabe, H.; Nakamura, M.; Tokuda, G.; Yamaoka, I.; Scrivener, A.M.; Noda, H. Site of secretion and properties of endogenous endo-beta-1,4-glucanase components from Reticulitermes speratus (Kolbe), a Japanese subterranean termite (1997), Insect Biochem. Mol. Biol., 27, 305-313.
[Miettinen-Oinonen 2004a] Miettinen-Oinonen, A.; Londesborough, J.; Joutsjoki, V.; Lantto, R.; Vehmaanpera, J. Three cellulases from Melanocarpus albomyces for textile treatment at neutral pH (2004), Enzyme Microb. Technol., 34, 332-341.
[Kim 2005] Kim, J.Y.; Hur, S.H.; Hong, J.H. Purification and characterization of an alkaline cellulase from a newly isolated alkalophilic Bacillus sp. HSH-810 (2005), Biotechnol. Lett., 27, 313-316.
[Lee 2008] Lee, Y.J.; Kim, B.K.; Lee, B.H.; Jo, K.I.; Lee, N.K.; Chung, C.H.; Lee, Y.C.; Lee, J.W. Purification and characterization of cellulase produced by Bacillus amyoliquefaciens DL-3 utilizing rice hull (2008), Biores. Technol., 99, 378-386.
[Javed 2008] Javed, M.R.; Rashid, M.H.; Nadeem, H.; Riaz, M.; Perveen, R. Catalytic and Thermodynamic Characterization of Endoglucanase (CMCase) from Aspergillus oryzae cmc-1 (2008), Appl. Biochem. Biotechnol., 157, 483-497.
[Matsui 2008] Matsui, H.; Ban-Tokuda, T. Studies on carboxymethyl cellulase and xylanase activities of anaerobic fungal isolate CR4 from the bovine rumen (2008), Curr. Microbiol., 57, 615-619.
[Allardyce 2008] Allardyce, B.J.; Linton, S.M. Purification and characterisation of endo-beta-1,4-glucanase and laminarinase enzymes from the gecarcinid land crab Gecarcoidea natalis and the aquatic crayfish Cherax destructor (2008), J. Exp. Biol., 211, 2275-2287.
[Rahman 2009a] Rahman, Z.; Shida, Y.; Furukawa, T.; Suzuki, Y.; Okada, H.; Ogasawara, W.; Morikawa, Y. Evaluation and characterization of Trichoderma reesei cellulase and xylanase promoters (2009), Appl. Microbiol. Biotechnol., 82, 899-908.
[Deng 2010] Deng, Y.; Fong, S.S. Influence of culture aeration on the cellulase activity of Thermobifida fusca (2010), Appl. Microbiol. Biotechnol., 85, 965-974.
[Cockburn 2010] Cockburn, D.W.; Vandenende, C.; Clarke, A.J. Modulating the pH-activity profile of cellulase by substitution: replacing the general base catalyst aspartate with cysteinesulfinate in cellulase A from Cellulomonas fimi (2010), Biochemistry, 49, 2042-2050.
[Begum 2009] Begum, F.; Absar, N.; Alam, M. Purification and characterization of extracellular cellulase from A. oryzae ITCC-4857.01 (2009), J. Appl. Sci. Res., 5, 1646-1651.
[Liang 2009] Liang, Y.; Yesuf, J.; Schmitt, S.; Bender, K.; Bozzola, J. Study of cellulases from a newly isolated thermophilic and cellulolytic Brevibacillus sp. strain JXL (2009), J. Ind. Microbiol. Biotechnol., 36, 961-970.
[Yang 2010] Yang, D.; Weng, H.; Wang, M.; Xu, W.; Li, Y.; Yang, H. Cloning and expression of a novel thermostable cellulase from newly isolated Bacillus subtilis strain I15 (2010), Mol. Biol. Rep., 37, 1923-1929.
[Wilson 2009] Wilson, D.B. The first evidence that a single cellulase can be essential for cellulose degradation in a cellulolytic microorganism (2009), Mol. Microbiol., 74, 1287-1288.
[El-Sersy 2010] El-Sersy, N.; Abd-Elnaby, H.; Abou-Elela, G.; Ibrahim, H.; El-Toukhy, N. Optimization, economization and characterization of cellulase produced by marine Streptomyces ruber (2010), Afr. J. Biotechnol., 9, 6355-6364.
[Bose 2011] Bose, S.; Barnes, C.A.; Petrich, J.W. Enhanced stability and activity of cellulase in an ionic liquid and the effect of pretreatment on cellulose hydrolysis (2011), Biotechnol. Bioeng., 109, 434-443.
[Graham 2011] Graham, J.E.; Clark, M.E.; Nadler, D.C.; Huffer, S.; Chokhawala, H.A.; Rowland, S.E.; Blanch, H.W.; Clark, D.S.; Robb, F.T. Identification and characterization of a multidomain hyperthermophilic cellulase from an archaeal enrichment (2011), Nat. Commun., 2, 375.
[Batista 2011] Batista, P.R.; Costa, M.G.; Pascutti, P.G.; Bisch, P.M.; de Souza, W. High temperatures enhance cooperative motions between CBM and catalytic domains of a thermostable cellulase: mechanism insights from essential dynamics (2011), Phys. Chem. Chem. Phys., 13, 13709-13720.
[Li 2013a] Li, X.; Yu, H.Y. Characterization of a halostable endoglucanase with organic solvent-tolerant property from Haloarcula sp. G10 (2013), Int. J. Biol. Macromol., 62, 101-106.
[Wang 2014] Wang, K.; Luo, H.; Bai, Y.; Shi, P.; Huang, H.; Xue, X.; Yao, B. A thermophilic endo-1,4-beta-glucanase from Talaromyces emersonii CBS394.64 with broad substrate specificity and great application potentials (2014), Appl. Microbiol. Biotechnol., 98, 7051-7060.
[McCleary 2014] McCleary, B.V.; Mangan, D.; Daly, R.; Fort, S.; Ivory, R.; McCormack, N. Novel substrates for the measurement of endo-1,4-beta-glucanase (endo-cellulase) (2014), Carbohydr. Res., 385, 9-17.
[Xia 2013] Xia, D.; Wei, Y.; Zhang, G.; Zhao, Q.; Zhang, Y.; Xiang, Z.; Lu, C. cDNA cloning, expression, and enzymatic activity of a novel endogenous cellulase from the beetle Batocera horsfieldi (2013), Gene, 514, 62-68.
[Chahed 2014] Chahed, H.; Ezzine, A.; Mlouka, A.B.; Hardouin, J.; Jouenne, T.; Marzouki, M.N. Biochemical characterization, molecular cloning, and structural modeling of an interesting beta-1,4-glucanase from Sclerotinia sclerotiorum (2014), Mol. Biotechnol., 56, 340-350.
[Yu 2015] Yu, H.; Li, X. Alkali-stable cellulase from a halophilic isolate, Gracilibacillus sp. SK1 and its application in lignocellulosic saccharification for ethanol production (2015), Biomass Bioenergy, 81, 19-25.
[Jain 2015a] Jain, K.K.; Bhanja Dey, T.; Kumar, S.; Kuhad, R.C. Production of thermostable hydrolases (cellulases and xylanase) from Thermoascus aurantiacus RCKK: a potential fungus (2015), Bioprocess Biosyst. Eng., 38, 787-796.
[Leis 2015] Leis, B.; Heinze, S.; Angelov, A.; Pham, V.T.; Thuermer, A.; Jebbar, M.; Golyshin, P.N.; Streit, W.R.; Daniel, R.; Liebl, W. Functional screening of hydrolytic activities reveals an extremely thermostable cellulase from a deep-sea archaeon (2015), Front. Bioeng. Biotechnol., 3, 95.
[Manavalan 2015] Manavalan, T.; Manavalan, A.; Thangavelu, K.P.; Heese, K. Characterization of a novel endoglucanase from Ganoderma lucidum (2015), J. Basic Microbiol., 55, 761-771.
[Huy 2016a] Huy, N.D.1; Nguyen, C.L.; Park, H.S.; Loc, N.H.; Choi, M.S.; Kim, D.H.; Seo, J.W.; Park, S.M. Characterization of a novel manganese dependent endoglucanase belongs in GH family 5 from Phanerochaete chrysosporium (2016), J. Biosci. Bioeng., 121, 154-159.
[Shrestha 2015] Shrestha, P.; Ibanez, A.B.; Bauer, S.; Glassman, S.I.; Szaro, T.M.; Bruns, T.D.; Taylor, J,W. Fungi isolated from Miscanthus and sugarcane: biomass conversion, fungal enzymes, and hydrolysis of plant cell wall polymers (2015), Biotechnol. Biofuels, 8, 38.
[Kvesitadze 1986] Kvesitadze, G.; Gogilashvili, L.; Svanidze, R.; Buachidze, T.; Chirgadze, L.; Nizharadze, D. Exogenous cellulases of thermophilic micromycetes. II. Thermostability of enzyme preparations (1986), Acta Biotechnol., 6, 361-367 .
[Merzlov 2015] Merzlov, D.A.; Zorov, I.N.; Dotsenko, G.S.; Denisenko, Y.A.; Rozhkova, A.M.; Satrutdinov, A.D.; Rubtsova, E.A.; Kondratieva, E.G.; Sinitsyn, A.P. Properties of enzyme preparations and homogeneous enzymes - endoglucanases EG2 Penicillium verruculosum and LAM Myceliophthora thermophila (2015), Biochemistry (Moscow), 80, 473-482 .
[Takashima 1996] Takashima, S.; Nakamura, A.; Masaki, H.; Uozumi, T. Purification and characterization of cellulases from Humicola grisea (1996), Biosci. Biotechnol. Biochem., 60, 77-82 .
[Miettinen-Oinonen 2004b] Miettinen-Oinonen, A.; Londesborough, J.; Joutsjoki, V.; Lantto, R.; Vehmaanpera, J. Three cellulases from Melanocarpus albomyces for textile treatment at neutral pH (2004), Enzyme Microb. Technol., 34, 332-341 .
[Huy 2016b] Huy, N.D.; Nguyen, C.L.; Park, H.S.; Loc, N.H.; Choi, M.S.; Kim, D.H.; Seo, J.W.; Park, S.M. Characterization of a novel manganese dependent endoglucanase belongs in GH family 5 from Phanerochaete chrysosporium (2016), J. Biosci. Bioeng., 121, 154-159 .
[Deep 2016] Deep, K.; Poddar, A.; Das, S. Cloning, overexpression, and characterization of halostable, solvent-tolerant novel beta-endoglucanase from a marine bacterium Photobacterium panuliri LBS5T (DSM 27646T) (2016), Appl. Biochem. Biotechnol., 178, 695-709 .
[Lee 2017] Lee, J.; Seo, G.; An, S.; Kim, H. A cold-active acidophilic endoglucanase of Paenibacillus sp. Y2 isolated from soil in an alpine region (2017), J. Appl. Biol. Chem., 60, 257-263 .
[Ueda 2016] Ueda, M.; Maruyama, T.; Kawasaki, K.; Nakazawa, M.; Sakaguchi, M. Purification, characterization, and gene cloning of a cold-adapted endo-1,4-beta-glucanase from Bellamya chinensis laeta (2016), Mol. Biotechnol., 58, 241-250 .
[Bai 2016] Bai, X.; Yuan, X.; Wen, A.; Li, J.; Bai, Y.; Shao, T. Cloning, expression and characterization of a cold-adapted endo-1, 4-beta-glucanase from Citrobacter farmeri A1, a symbiotic bacterium of Reticulitermes labralis (2016), PeerJ, 2016, e2679 .
[Dotsenko 2016] Dotsenko, A.; Gusakov, A.; Rozhkova, A.; Sinitsyna, O.; Nemashkalov, V.; Sinitsyn, A. Effect of N-linked glycosylation on the activity and other properties of recombinant endoglucanase IIa (Cel5A) from Penicillium verruculosum (2016), Protein Eng. Des. Sel., 29, 495-501 .
[Kim 2010b] Kim, H.; Ishikawa, K. Structure of hyperthermophilie endocellulase from Pyrococcus horikoshii (2010), Proteins, 78, 496-500 .
[Urresti 2018] Urresti, S.; Cartmell, A.; Liu, F.; Walton, P.H.; Davies, G.J. Structural studies of the unusual metal-ion site of the GH124 endoglucanase from Ruminiclostridium thermocellum (2018), Acta Crystallogr. Sect. F, 74, 496-505 .
[Cecchini 2018] Cecchini, D.A.; Pepe, O.; Pennacchio, A.; Fagnano, M.; Faraco, V. Directed evolution of the bacterial endo-beta-1,4-glucanase from Streptomyces sp. G12 towards improved catalysts for lignocellulose conversion (2018), AMB Express, 8, 74 .
[Zheng 2018] Zheng, F.; Vermaas, J.; Zheng, J.; Wang, Y.; Tu, T.; Wang, X.; Xie, X.; Yao, B.; Beckham, G.; Luo, H. Activity and thermostability of GH5 endoglucanase chimeras from mesophilic and thermophilic parents (2018), Appl. Environ. Microbiol., 85, e02079-18 .
[Cha 2018] Cha, J.H.; Yoon, J.J.; Cha, C.J. Functional characterization of a thermostable endoglucanase belonging to glycoside hydrolase family 45 from Fomitopsis palustris (2018), Appl. Microbiol. Biotechnol., 102, 6515-6523 .
[Suleiman 2019] Suleiman, M.; Schroeder, C.; Klippel, B.; Schaefers, C.; Krueger, A.; Antranikian, G. Extremely thermoactive archaeal endoglucanase from a shallow marine hydrothermal vent from Vulcano Island (2019), Appl. Microbiol. Biotechnol., 103, 1267-1274 .
[de Araujo 2019] de Araujo, E.A.; de Oliveira Neto, M.; Polikarpov, I. Biochemical characterization and low-resolution SAXS structure of two-domain endoglucanase BlCel9 from Bacillus licheniformis (2019), Appl. Microbiol. Biotechnol., 103, 1275-1287 .
[Saxena 2018] Saxena, H.; Hsu, B.; de Asis, M.; Zierke, M.; Sim, L.; Withers, S.G.; Wakarchuk, W. Characterization of a thermostable endoglucanase from Cellulomonas fimi ATCC484 (2018), Biochem. Cell Biol., 96, 68-76 .
[Prajapati 2018] Prajapati, B.P.; Kumar Suryawanshi, R.; Agrawal, S.; Ghosh, M.; Kango, N. Characterization of cellulase from Aspergillus tubingensis NKBP-55 for generation of fermentable sugars from agricultural residues (2018), Biores. Technol., 250, 733-740 .
[Zanchetta 2018] Zanchetta, A.; Dos Santos, A.C.F.; Ximenes, E.; da Costa Carreira Nunes, C.; Boscolo, M.; Gomes, E.; Ladisch, M.R. Temperature dependent cellulase adsorption on lignin from sugarcane bagasse (2018), Biores. Technol., 252, 143-149 .
[Silva 2018] Silva, T.P.; de Albuquerque, F.S.; Dos Santos, C.W.V.; Franco, M.; Caetano, L.C.; Pereira, H.J.V. Production, purification, characterization and application of a new halotolerant and thermostable endoglucanase of Botrytis ricini URM 5627 (2018), Biores. Technol., 270, 263-269 .
[Nath 2019] Nath, P.; Dhillon, A.; Kumar, K.; Sharma, K.; Jamaldheen, S.B.; Moholkar, V.S.; Goyal, A. Development of bi-functional chimeric enzyme (CtGH1-L1-CtGH5-F194A) from endoglucanase (CtGH5) mutant F194A and ?-1,4-glucosidase (CtGH1) from Clostridium thermocellum with enhanced activity and structural integrity (2019), Biores. Technol., 282, 494-501 .
[Daas 2018] Daas, M.J.A.; Nijsse, B.; van de Weijer, A.H.P.; Groenendaal, B.W.A.J.; Janssen, F.; van der Oost, J.; van Kranenburg, R. Engineering Geobacillus thermodenitrificans to introduce cellulolytic activity; expression of native and heterologous cellulase genes (2018), BMC Biotechnol., 18, 42 .
[Berto 2019] Berto, G.L.; Velasco, J.; Tasso Cabos Ribeiro, C.; Zanphorlin, L.M.; Noronha Domingues, M.; Tyago Murakami, M.; Polikarpov, I.; de Oliveira, L.C.; Ferraz, A.; Segato, F. Functional characterization and comparative analysis of two heterologous endoglucanases from diverging subfamilies of glycosyl hydrolase family 45 (2019), Enzyme Microb. Technol., 120, 23-35 .
[Li 2018a] Li, Z.; Pei, X.; Zhang, Z.; Wei, Y.; Song, Y.; Chen, L.; Liu, S.; Zhang, S.H. The unique GH5 cellulase member in the extreme halotolerant fungus Aspergillus glaucus CCHA is an endoglucanase with multiple tolerance to salt, alkali and heat prospects for straw degradation applications (2018), Extremophiles, 22, 675-685 .
[Hua 2018] Hua, C.; Li, W.; Han, W.; Wang, Q.; Bi, P.; Han, C.; Zhu, L. Characterization of a novel thermostable GH7 endoglucanase from Chaetomium thermophilum capable of xylan hydrolysis (2018), Int. J. Biol. Macromol., 117, 342-349 .
[Zhao 2018] Zhao, J.; Guo, C.; Zhang, L.; Tian, C. Biochemical and functional characterization of a novel thermoacidophilic, heat and halo-ionic liquids tolerant endo-beta-1,4-glucanase from saline-alkaline lake soil microbial metagenomic DNA (2018), Int. J. Biol. Macromol., 118, 1035-1044 .
[Bashirova 2019] Bashirova, A.; Pramanik, S.; Volkov, P.; Rozhkova, A.; Nemashkalov, V.; Zorov, I.; Gusakov, A.; Sinitsyn, A.; Schwaneberg, U.; Davari, M.D. Disulfide bond engineering of an endoglucanase from Penicillium verruculosum to improve its thermostability (2019), Int. J. Mol. Sci., 20, E1602 .
[Jensen 2018] Jensen, M.S.; Fredriksen, L.; MacKenzie, A.K.; Pope, P.B.; Leiros, I.; Chylenski, P.; Williamson, A.K.; Christopeit, T.; Ostby, H.; Vaaje-Kolstad, G.; Eijsink, V.G.H. Discovery and characterization of a thermostable two-domain GH6 endoglucanase from a compost metagenome (2018), PLoS ONE, 13, e0197862 .
[Mohammad 2019] Mohammad, S.F.; Feng, Y.; Yang, G. Optimization of cell culture and cell disruption processes to enhance the production of thermophilic cellulase FnCel5A in E.coli using response surface methodology (2019), PLoS ONE, 14, e0210595 .
[Pothula 2019] Pothula, R.; Shirley, D.; Perera, O.P.; Klingeman, W.E.; Oppert, C.; Abdelgaffar, H.M.Y.; Johnson, B.R.; Jurat-Fuentes, J.L. The digestive system in Zygentoma as an insect model for high cellulase activity (2019), PLoS ONE, 14, e0212505 .
[Schroeder 2018] Schroeder, C.; Burkhardt, C.; Busch, P.; Schirrmacher, G.; Claren, J.; Antranikian, G. Characterization of a theme C glycoside hydrolase family 9 endo-beta-glucanase from a biogas reactor metagenome (2018), Protein J., 37, 454-460 .